PR:000029896
Homo sapiens, iPTMnet

Substrates (phosphorylation sites) (1):
- BECN1 (beclin 1): T119 (PRO); PMID 19180116, 19395874
